Acetoin degradation in Penicillium chrysogenum (Penicillium notatum)

Class: Ketone degradation

Member: Acetyl-coenzyme A synthetase, gene facA, UniProt P36333, EC 6.2.1.1
  acetate + ATP + CoA = acetyl-CoA + AMP + diphosphate [RHEA:23176]
